# Cetaben sodium (USAN)
KEGG drug D03447

Properties:
Formula: C23H38NO2. Na
Exact mass: 383.2800
Mol weight: 383.54

Efficacy:
Antidyslipidemia (hyperlipoproteinemic), Cholesterol acyltransferase (ACAT) inhibitor

Targets:
SOAT

Pathways of the targets:
Steroid biosynthesis (hsa00100)
Cholesterol metabolism (hsa04979)

Classification:
Target-based classification of drugs > Enzymes > Transferases (EC2) > Acyltransferases > SOAT

Cross-references:
CAS: 64059-66-1
PubChem: 17397587
LigandBox: D03447
NIKKAJI: J19.291K
